Relations of Homo sapiens CAVIN1 in Comparative Toxicogenomics Database, through Pathway Commons
Pathway Commons computed the links between genes from records about chemicals. Many just mean that two genes share a chemical or a treatment in the cited papers.

CAVIN1 has its expression controlled by NAT10 [PMID 35877022]; NOG [PMID 27188386].
CAVIN1 has its state changed by AKR1C3 [PMID 21705337, 21910479]; AKR7A2 [PMID 21705337, 21910479]; ALB [PMID 11961005, 21705337]; ALOX5 [PMID 10698703, 21705337]; AOC3 [PMID 16081681, 21705337]; APP [PMID 12192006, 21705337, 24276282]; ATP7A [PMID 21705337, 29058724]; CAT [PMID 7491977, 9825118, 11297530, 11641398, 18930813, 19231354 and 7 more]; CSF2 [PMID 21705337, 37871686]; CYP1A1 [PMID 21705337, 25061110]; CYP1A2 [PMID 21705337, 25061110]; CYP2C9 [PMID 21705337, 25061110]; CYP2D6 [PMID 21705337, 25061110]; CYP2E1 [PMID 21705337, 25061110]; CYP3A4 [PMID 21705337, 25061110]; CYP4A11 [PMID 21705337, 25061110]; DCXR [PMID 21705337, 28595002]; GPX1 [PMID 8824885, 21705337]; HTN3 [PMID 18975018, 21705337]; IAPP [PMID 21705337, 23793354]; IFNG [PMID 21705337, 24518246]; IGF1 [PMID 21705337, 22843358]; IL13 [PMID 21705337, 24518246]; IL1B [PMID 10802230, 21705337]; INS [PMID 21705337, 22031853].
CAVIN1 has its state changed by NQO1 [PMID 9343371, 15044633, 21705337]; POR [PMID 20561902, 21215309, 21705337, 25061110, 27558805, 29058724]; PRDX1 [PMID 21705337]; PRKCD [PMID 21705337, 25523949]; PRNP [PMID 17112476, 21705337]; SIRT6 [PMID 21705337, 36356655]; SLC45A4 [PMID 21705337, 29058724]; SNCA [PMID 21705337]; SOD1 [PMID 8824885, 21705337]; SOD2 [PMID 10464329, 11297530, 12538496, 16162655, 16910777, 18930813 and 5 more]; TNF [PMID 7534305, 9374527, 10802230, 12723939, 19608869, 20978231 and 1 more]; VEGFA [PMID 21705337, 31162603].
CAVIN1 is affected by 4,4'-sulfonyldiphenol [PMID 34186270]; Aflatoxin B2 alpha [PMID 30157460]; Bisphenol B [PMID 34186270]; Delta(9)-tetrahydrocannabinol [PMID 29691375]; FR900359 [PMID 37730182]; Rosiglitazone [PMID 19556978]; S-(1,2-dichlorovinyl)-L-cysteine [PMID 35811015]; Selenium [PMID 19244175]; Vitamin E [PMID 19244175, 21705337]; Zinc deficiency [PMID 18593933]; aflatoxin B1 [PMID 30157460]; aristolochic acid A [PMID 33212167]; benzo[a]pyrene [PMID 30157460, 32234424]; benzo[a]pyrene diol epoxide I [PMID 20018196]; benzo[e]pyrene [PMID 30157460]; bis(2-ethylhexyl) phthalate [PMID 31163220]; bisphenol A [PMID 25181051, 29275510, 30816183, 30903817, 32528016, 34186270 and 1 more]; bisphenol F [PMID 34186270]; butanal [PMID 26079696]; caffeine [PMID 35688186]; calcitriol [PMID 21592394]; carbamazepine [PMID 25979313]; chloropicrin [PMID 26352163]; cisplatin [PMID 27392435]; cobalt dichloride [PMID 19320972].
CAVIN1 is affected by coumarin [PMID 35688186]; cyclosporin A [PMID 25562108, 27989131]; cytarabine [PMID 21198554]; dexamethasone [PMID 25047013]; dorsomorphin [PMID 27188386]; doxorubicin [PMID 29803840]; entinostat [PMID 27188386]; hydrogen peroxide [PMID 21705337]; isotretinoin [PMID 20436886]; leflunomide [PMID 28988120]; methapyrilene [PMID 30157460]; methylmercury chloride [PMID 28001369]; perfluorooctanoic acid [PMID 26879310]; phenylmercury acetate [PMID 26272509, 27188386]; quercetin [PMID 21705337]; silicon dioxide [PMID 25895662]; sodium arsenite [PMID 33939924]; sunitinib [PMID 31533062]; testosterone [PMID 21592394]; testosterone enanthate [PMID 17440010]; titanium dioxide [PMID 30910687]; urethane [PMID 28818685]; valproic acid [PMID 17963808, 19101580, 23179753, 25979313].
CAVIN1 is in a complex with CAPRIN1; CAV1.